MNXR201512: reaction in the MetaNetX namespace

Reaction: S-adenosyl-L-homocysteine + H(+) + 1-hexadecanoyl-2-(4Z,7Z,10Z,13Z,16Z,19Z-docosahexaenoyl)-sn-glycero-3-phosphocholine = S-adenosyl-L-methionine + 1-hexadecanoyl-2-(4Z,7Z,10Z,13Z,16Z,19Z-docosahexaenoyl)-sn-glycero-3-phospho-N,N-dimethylethanolamine
Mass and charge balanced.

The same reaction in each source database:
- Rhea 70771: 1-hexadecanoyl-2-(4Z,7Z,10Z,13Z,16Z,19Z-docosahexaenoyl)-sn-glycero-3-phospho-N,N-dimethylethanolamine + S-adenosyl-L-methionine = 1-hexadecanoyl-2-(4Z,7Z,10Z,13Z,16Z,19Z-docosahexaenoyl)-sn-glycero-3-phosphocholine + S-adenosyl-L-homocysteine + H(+)
